Curated chemical-gene interactions, Comparative Toxicogenomics Database
Organism: Homo sapiens

Interactions in context:
- the compound inhibits the reaction [Metribolone results in increased activity of AR protein] (PMID 18324785)

Compound: Cyclohexylamines (MeSH D003514)
